Text mining of the figure suggests these Homo sapiens genes: CTNNB1, APC, GSK3B
Text mining of the figure suggests these Mus musculus genes: Ctnnb1, Apc, Gsk3b

Caption: Influence of the Wnt signaling pathway and its downstream effectors in metabolic tissues. In mice, the Wnt signaling pathway influences metabolic events in key tissues, including the pancreas, adipose, liver, and skeletal muscle. Activation of this pathway can influence the development of tissues and organs, as well as signaling events that control glucose homeostasis and metabolism. This figure was made with modified images from Servier Medical Art (Creative Commons Attribution 3.0 Unported License).
Paper: Metabolic Contributions of Wnt Signaling: More Than Controlling Flight. Frederic Abou Azar, et al. Front Cell Dev Biol. 2021;9:709823. PMC8458764, F2
Pathway figure: Metabolic Contributions of Wnt Signaling: More Than Controlling Flight
